Curated chemical-gene interactions, Comparative Toxicogenomics Database
Organism: Homo sapiens

The compound affects the localization of protein:
- FOS (PMID 25149975)

The compound results in increased activity of protein:
- JUN (PMID 25149975)

The compound results in decreased expression of protein modified form:
- NFKBIA (PMID 25149975)

Interactions in context:
- the compound affects the localization of and results in decreased activity of RELA protein (PMID 25149975)

Effects on cell and tissue processes:
- the compound results in increased positive regulation of cell death, in Keratinocytes, Cell Line (PMID 25149975)
- the compound results in increased positive regulation of JNK cascade, in Keratinocytes, Cell Line (PMID 25149975)
- the compound results in decreased positive regulation of NIK/NF-kappaB signaling, in Keratinocytes, Cell Line (PMID 25149975)

Compound: 3-methoxy-4'-methylthiostilbene (MeSH C000601815)
